Reaction: NADPH + IDH1 + 2-(N-[2-(Benzimidazol-1-yl)acetyl]-3-fluoroanilino)-N-cyclohexyl-2-(2-methylphenyl)acetamide <-> Enzyme-Ligand-Inhibitor complex (SABIO-RK)
MetaNetX Reaction: MNXR172957